Cellular processes

Organism: Bacillus subtilis 168
Source: SubtiWiki functional category

Sub-categories: Cell envelope and cell division; Transporters; Homeostasis
